MNXR102540: Phosphogluconate 2 dehydrogenase

Reaction: 6-phospho-2-dehydro-D-gluconate + H(+) + NADPH = NADP(+) + 6-phospho-D-gluconate
Mass and charge balanced.
Compounds:
- 6-phospho-2-dehydro-D-gluconate (MNXM1218; chebi:20750), C6H8O10P, charge -3, SMILES O=C([O-])C(=O)[C@@H](O)[C@H](O)[C@H](O)COP(=O)([O-])[O-]
- H(+) (MNXM1; mnx:PROTON), H, charge 1, SMILES [H+]
- NADPH (MNXM738702; chebi:57783), C21H26N7O17P3, charge -4, SMILES NC(=O)C1=CN([C@@H]2O[C@H](COP(=O)([O-])OP(=O)([O-])OC[C@H]3O[C@@H](N4C=NC5=C4N=CN=C5N)[C@H](OP(=O)([O-])[O-])[C@@H]3O)[C@@H](O)[C@H]2O)C=CC1
- NADP(+) (MNXM5; chebi:58349), C21H25N7O17P3, charge -3, SMILES NC(=O)C1=CC=C[N+]([C@@H]2O[C@H](COP(=O)([O-])OP(=O)([O-])OC[C@H]3O[C@@H](N4C=NC5=C4N=CN=C5N)[C@H](OP(=O)([O-])[O-])[C@@H]3O)[C@@H](O)[C@H]2O)=C1
- 6-phospho-D-gluconate (MNXM734080; chebi:58759), C6H10O10P, charge -3, SMILES O=C([O-])[C@H](O)[C@@H](O)[C@H](O)[C@H](O)COP(=O)([O-])[O-]
EC numbers: 1.1.1.43 (phosphogluconate 2-dehydrogenase)

The same reaction in each source database:
- BiGG PGLCNDH (Phosphogluconate 2 dehydrogenase): 6-Phospho-D-gluconate + 2 H+ + Nicotinamide adenine dinucleotide phosphate = Nicotinamide adenine dinucleotide phosphate - reduced + 6-Phospho-2-dehydro-D-gluconate
- BiGG PGLCNDH_1 (1.1.1.43-RXN): 6-Phospho-D-gluconate + Nicotinamide adenine dinucleotide phosphate = H+ + Nicotinamide adenine dinucleotide phosphate - reduced + 6-Phospho-2-dehydro-D-gluconate
- KEGG R02034 (6-phospho-D-gluconate:NADP+ 2-oxidoreductase): 6-Phospho-D-gluconate + NADP+ <=> 6-Phospho-2-dehydro-D-gluconate + NADPH + H+
- Rhea 16817: 6-phospho-D-gluconate + NADP(+) = 6-phospho-2-dehydro-D-gluconate + NADPH + H(+)
- SABIO-RK 490: NADP+ + 6-Phospho-D-gluconate = H+ + NADPH + 6-Phospho-2-dehydro-D-gluconate
- ModelSEED rxn01475 (6-phospho-D-gluconate:NADP+ 2-oxidoreductase; 2-keto-6-phosphogluconate reductase; 6-phospho-D-gluconate:NAD(P)+ 2-oxidoreductase; 6-phosphogluconate dehydrogenase (NAD); 6-phosphogluconic dehydrogenase; R02034; gluconate 6-phosphate dehydrogenase; phosphogluconate 2-dehydrogenase; phosphogluconate dehydrogenase): NADP + 6-Phospho-D-gluconate = NADPH + H+ + 6-Phospho-2-dehydro-D-gluconate
